RGPD4 (Homo sapiens): relations recorded in Comparative Toxicogenomics Database

RGPD4 is affected by Resveratrol [PMID 23557933]; aflatoxin B1 [PMID 27153756]; valproic acid [PMID 29154799].